Pathway: Nitrogen metabolism
Organism: Arabidopsis thaliana (Mouse-ear cress)

Class: Nitrogen metabolism

Member: Peroxynitrite isomerase Rv2717c, gene At1g79260, UniProt O64527, EC 5.99.-.-
  peroxynitrite => nitrate [RHEA:63116] PMID:32295384
  Cofactors: heme b
  Location: Cytoplasm
  Evidence for the pathway: curator inference (PMID:32295384)
